Curated chemical-gene interactions, Comparative Toxicogenomics Database
Organism: Homo sapiens

Effects on cell and tissue processes:
- the compound results in increased regulation of heart rate, in Heart (PMID 8944402)
- the compound results in decreased vasoconstriction, in Blood Vessels (PMID 9838)

Compound: Lorazepam (MeSH D008140)
